Protein lipoylation via endogenous pathway in Thiobacillus denitrificans (strain ATCC 25259 / T1)

Class: Protein modification

Sub-pathway: protein N(6)-(lipoyl)lysine from octanoyl-[acyl-carrier-protein]
Step 1 of 2: Octanoyltransferase, gene lipB (Tbd_0269), UniProt Q3SM28, EC 2.3.1.181
  octanoyl-[ACP] + L-lysyl-[protein] = N(6)-octanoyl-L-lysyl-[protein] + holo-[ACP] + H(+) [RHEA:17665]
  Location: Cytoplasm
  Evidence for the pathway: by sequence model
Step 2 of 2: Lipoyl synthase, gene lipA (Tbd_0274), UniProt Q3SM23, EC 2.8.1.8
  [[Fe-S] cluster scaffold protein carrying a second [4Fe-4S](2+) cluster] + N(6)-octanoyl-L-lysyl-[protein] + 2 oxidized [2Fe-2S]-[ferredoxin] + 2 S-adenosyl-L-methionine + 4 H(+) = [[Fe-S] cluster scaffold protein] + N(6)-[(R)-dihydrolipoyl]-L-lysyl-[protein] + 4 Fe(3+) + 2 hydrogen sulfide + 2 5'-deoxyadenosine + 2 L-methionine + 2 reduced [2Fe-2S]-[ferredoxin] [RHEA:16585]
  Cofactors: [4Fe-4S] cluster
  Location: Cytoplasm
  Function: Catalyzes the radical-mediated insertion of two sulfur atoms into the C-6 and C-8 positions of the octanoyl moiety bound to the lipoyl domains of lipoate-dependent enzymes, thereby converting the octanoylated domains into lipoylated derivatives.
  Evidence for the pathway: by sequence model
